Curated chemical-gene interactions, Comparative Toxicogenomics Database
Organism: Canis lupus familiaris

Effects on cell and tissue processes:
- Diazepam promotes the reaction [the compound results in decreased regulation of blood pressure], in Cardiovascular System (PMID 947501)
- the compound results in decreased regulation of blood pressure, in Cardiovascular System (PMID 947501)
- [Naloxone co-treated with the compound] results in increased regulation of blood pressure, in Cardiovascular System (PMID 9037435)
- Pancuronium affects the reaction [Diazepam promotes the reaction [the compound results in decreased regulation of blood pressure]], in Cardiovascular System (PMID 947501)
- Diazepam inhibits the reaction [the compound results in decreased regulation of heart rate], in Cardiovascular System (PMID 947501)
- the compound results in decreased regulation of heart rate, in Cardiovascular System (PMID 39714, 947501)
- [Naloxone co-treated with the compound] results in increased regulation of heart rate, in Heart (PMID 9037435)
- Pancuronium affects the reaction [Diazepam inhibits the reaction [the compound results in decreased regulation of heart rate]], in Cardiovascular System (PMID 947501)

Compound: Fentanyl (MeSH D005283)
